Zbtb16 (zinc finger and BTB domain containing 16)
Mus musculus, TRRUST v2

Content: regulatory links found by sentence-based text mining and checked by hand

Activated targets (1):
- Ddit4 (DNA-damage-inducible transcript 4): PMID 21311223

Repressed targets (1):
- Cdkn1a (cyclin dependent kinase inhibitor 1A): PMID 24821727
